# The Propionicin (Propionicin) Family (TC 9.B.86)

Transporter Classification Database family. Class 9: Incompletely Characterized Transport Systems; subclass 9.B: Putative transport proteins. 1 transport systems.

9.B.86.1.1  Prepropionicin F (PfcA) (Brede et al., 2004; 2007)Actinobacteria
  Example: Prepropionicin F PcfA of Propionibacterium freudenreichii (Q6E3K9)
  Protein: pcfA (Q6E3K9) - Propionicin-F - Propionibacterium freudenreichii subsp. freudenreichii - 2 TMS - Secreted
  PMIDs: 15574930